Regulation between TIGIT and immune cells
Immune checkpoint targeting TIGIT in hepatocellular carcinoma. Qiuxian Zheng, et al. Am J Transl Res. 2020;12(7):3212-3224. PMC7407725, F2

The regulation between TIGIT and immune cells. TIGIT could expressed on both cancer cell and immune cells such as T cell and NK cell. TIGIT inhibitors could suppress the inhibitory function and enhance the T cell and NK cell cytotoxic and anti-tumor function through upregulating the production of IFN-γ and TNF-α. The over expression of TIGIT of T cell could also cause T cell exhaustion, and down regulate the T cell cytotoxic. The NK cell activity could also be upregulation via antibody-dependent cellular cytotoxicity pathway.

Possible Homo sapiens genes, matched automatically to the figure's text: HYCC1, ELL, TIGIT, TNF
